Nuclear condensin complex
Organism: Saccharomyces cerevisiae S288C
Complex Portal accession: CPX-1869
Also called: Condensin
Assembly: Heteropentamer

Essential for the structural organization of chromosomes during their segregation by the mitotic spindle. Condensin subunits localize along the axial core of pachytene chromosomes and probably introduce positive supercoils into relaxed DNA in the presence of type I topoisomerases and converts nicked DNA into positive knotted forms in the presence of type II topoisomerases.

Properties: Smc2 and Smc4, bent at their hinge regions, provide the V-shaped structural frame of condensin. The coiled-coil arms of the V end in twin-lobed globular ATPase heads, with which the additional subunits interact to perhaps form a protein ring.

Gene Ontology: condensin complex (GO:0000796); chromatin binding (GO:0003682); chromosome condensation (GO:0030261); ATP binding (GO:0005524)

Components:
BRN1 (Condensin complex subunit 2, UniProt P38170), 1 copy
SMC2 (Structural maintenance of chromosomes protein 2, UniProt P38989), 1 copy
YCS4 (Condensin complex subunit 1, UniProt Q06156), 1 copy
YCG1 (Condensin complex subunit 3, UniProt Q06680), 1 copy
SMC4 (Structural maintenance of chromosomes protein 4, UniProt Q12267), 1 copy

PDB structures: 4rsi
Evidence: physical interaction evidence used in manual assertion (ECO:0000353); intact:EBI-2657900
References: PMID 16756491